aromatic amino acid:H+ symporter AroP (Aromatic amino acid transport protein AroP, aroP, UniProt P15993)

Organism: Escherichia coli K-12

Function:
Involved in transport. Permease that is involved in the transport across the cytoplasmic membrane of the aromatic amino acids (phenylalanine, tyrosine, and tryptophan).

Transport:
L-Tyrosine: Periplasmic Space => Cytosol; Hydrogen Ion: Periplasmic Space => Cytosol (Active); transporter in Inner Membrane
L-Tryptophan: Periplasmic Space => Cytosol; Hydrogen Ion: Periplasmic Space => Cytosol (Active); transporter in Inner Membrane
L-Phenylalanine: Periplasmic Space => Cytosol; Hydrogen Ion: Periplasmic Space => Cytosol (Active); transporter in Inner Membrane
L-Tryptophan: Extracellular Space => Periplasmic Space; Hydrogen Ion: Extracellular Space => Periplasmic Space; transporter in Outer Membrane
L-Phenylalanine: Extracellular Space => Periplasmic Space; Hydrogen Ion: Extracellular Space => Periplasmic Space; transporter in Outer Membrane